Doxorubicin
Drosophila melanogaster, Comparative Toxicogenomics Database, MeSH D004317

Effects on cell and tissue processes:
- Cholecalciferol inhibits the reaction [Doxorubicin results in increased cellular response to DNA damage stimulus] (PMID 32640329)
- Doxorubicin results in increased cellular response to DNA damage stimulus (PMID 27394655, 28571774, 32640329)
- Losartan inhibits the reaction [Doxorubicin results in increased cellular response to DNA damage stimulus] (PMID 27394655)
- Metformin inhibits the reaction [Doxorubicin results in increased cellular response to DNA damage stimulus] (PMID 28571774)
